kdgR regulon
Escherichia coli str. K-12 substr. MG1655, Abasy Atlas

Regulator gene: b1827, DNA-binding transcriptional repressor KdgR

Repressed targets (2):
- eda (b1850), Eda: strong evidence
- edd (b1851), phosphogluconate dehydratase: weak evidence
